# 3,6-Anhydro-D-galactonate <=> 2-Dehydro-3-deoxy-D-galactonate
KEGG reaction R13758

## Equation
3,6-Anhydro-D-galactonate <=> 2-Dehydro-3-deoxy-D-galactonate

## Substrate-product pairs
- 2-Dehydro-3-deoxy-D-galactonate / 3,6-Anhydro-D-galactonate (RC03302)

## Pathways
- Galactose metabolism (map00052)

## Enzymes
- (EC 5.5.1.-)

## Orthologs
- 3,6-anhydro-D-galactonate cycloisomerase (danC, K29253)

## Comment
- 3,6-anhydro-D-galactonate cycloisomerase

## References
- Lee SB et al. Metabolic pathway of 3,6-anhydro-D-galactose in carrageenan-degrading  microorganisms. Appl Microbiol Biotechnol 100:4109-21 (2016) PMID:26875872
